Possible Homo sapiens genes, matched automatically to the figure's text: ATM, INS, CDR3

Caption: Schematic diagram depicts ATM function in DNA repair pathway and cancer development
Paper: T Cell Repertoire Abnormality in Immunodeficiency Patients with DNA Repair and Methylation Defects. Mingyan Fang, et al. J Clin Immunol. 2022;42(2):375-393. PMC8821531, F6
Pathway figure: T Cell Repertoire Abnormality in Immunodeficiency Patients with DNA Repair and Methylation Defects
